Relations of Homo sapiens TRAPPC6A in Comparative Toxicogenomics Database, through Pathway Commons
This database curates links between chemicals and genes. Its gene-to-gene pairs are inferred by rule, often only because both genes are linked to the same chemical, so the cited papers may not show a direct effect.

TRAPPC6A has its expression controlled by CARM1 [PMID 23699174]; INS [PMID 28628672]; NOG [PMID 27188386]; PRMT1 [PMID 23699174].
TRAPPC6A is affected by 17beta-estradiol [PMID 23019147]; 3-isobutyl-1-methyl-7H-xanthine [PMID 28628672]; 4,4'-sulfonyldiphenol [PMID 28628672]; Arsenic [PMID 32525701]; Lactic Acid [PMID 30851411]; Resveratrol [PMID 26667767]; acetylsalicylic acid [PMID 11906190]; acrylamide [PMID 32763439]; aflatoxin B1 [PMID 22100608]; aristolochic acid A [PMID 33212167]; benzo[a]pyrene [PMID 26238291, 30157460, 32234424]; benzo[e]pyrene [PMID 30157460]; bisphenol A [PMID 28628672, 29275510, 32156529, 33221593]; carbamazepine [PMID 25979313]; cisplatin [PMID 27392435]; cobalt dichloride [PMID 19376846]; copper(II) sulfate [PMID 19549813]; cyclosporin A [PMID 25562108]; cyfluthrin [PMID 31330490]; dexamethasone [PMID 28628672]; dicrotophos [PMID 28302478]; dorsomorphin [PMID 27188386]; hydralazine [PMID 17183730]; indometacin [PMID 28628672]; lipopolysaccharide [PMID 26667767].
TRAPPC6A is affected by melatonin [PMID 31330490]; mercury dibromide [PMID 26272509, 27188386]; methapyrilene [PMID 30157460]; methylmercury chloride [PMID 28001369]; nickel atom [PMID 24768652, 25583101]; phenylmercury acetate [PMID 26272509, 27188386]; quercetin [PMID 21632981]; rotenone [PMID 29955902]; silicon dioxide [PMID 25895662]; sodium arsenite [PMID 23699174]; temozolomide [PMID 31758290]; testosterone enanthate [PMID 17440010]; tunicamycin [PMID 29453283]; valproic acid [PMID 17183730, 25979313, 29154799].